Organism: Homo sapiens

## Subunits
Intercellular adhesion molecule 4 (ICAM4, UniProt Q14773). ICAM proteins are ligands for the leukocyte adhesion protein LFA-1 (integrin alpha-L/beta-2). ICAM4 is also a ligand for alpha-4/beta-1 and alpha-V integrins.
Integrin alpha-V (ITGAV, UniProt P06756). The alpha-V (ITGAV) integrins are receptors for vitronectin, cytotactin, fibronectin, fibrinogen, laminin, matrix metalloproteinase-2, osteopontin, osteomodulin, prothrombin, thrombospondin and vWF. They recognize the sequence R-G-D in a wide array of ligands. In case of HIV-1 infection, the interaction with extracellular viral Tat protein seems to enhance angiogenesis in Kaposi's sarcoma lesions.
Integrin beta-5 (ITGB5, UniProt P18084). Integrin alpha-V/beta-5 (ITGAV:ITGB5) is a receptor for fibronectin. It recognizes the sequence R-G-D in its ligand.

Enzyme or complex: ITGAV-ITGB5-ICAM4 complex